Relations of Homo sapiens SNORD115-22 in Comparative Toxicogenomics Database, through Pathway Commons

SNORD115-22 is affected by valproic acid [PMID 29154799].